MNXR136455: rbs_159

Reaction: Apoprotein [acyl carrier protein] = ACP
Not balanced or not checked.

The same reaction in each source database:
- ModelSEED rxn11062 (rbs_159): apo-ACP = ACP
